L-tryptophan biosynthesis in Kineococcus radiotolerans (strain ATCC BAA-149 / DSM 14245 / SRS30216)

Class: Amino-acid biosynthesis

Sub-pathway: L-tryptophan from chorismate
Step 4 of 5: Indole-3-glycerol phosphate synthase, gene trpC (Krad_2966), UniProt A6WC91, EC 4.1.1.48
  1-(2-carboxyphenylamino)-1-deoxy-D-ribulose 5-phosphate + H(+) = (1S,2R)-1-C-(indol-3-yl)glycerol 3-phosphate + CO2 + H2O [RHEA:23476]
  Evidence for the pathway: by sequence model
